DOLK (Homo sapiens): relations recorded in HumanCyc
Pathway Commons derived these pairs by rule from the database's reactions. Any PMIDs belong to those reactions, and may not test the pair.

DOLK catalyses a step that follows the step catalysed by CTPS1 [PMID 10899599, 12213788, 16179339, 16820675, 17273964, 22242004]; CTPS2 [PMID 10899599, 12213788, 16179339, 16820675, 17273964, 22242004]; NME1 [PMID 9924799]; NME2 [PMID 9924799]; NME2P1; NME3; NME4 [PMID 9098850]; NME5; NME6; NME7.
DOLK catalyses a step that precedes the step catalysed by ALG5 [PMID 10359825, 12213788, 17273964]; DPAGT1 [PMID 9451016, 12213788, 12872255, 17273964, 22492991, 22742743]; DPM1 [PMID 10835346, 12213788, 17273964]; DPM2 [PMID 10835346, 12213788, 17273964]; DPM3 [PMID 10835346, 12213788, 17273964]; NME1 [PMID 9924799]; NME2 [PMID 9924799]; NME2P1; NME3; NME4 [PMID 9098850]; NME5; NME6; NME7; RRM1 [PMID 16376858]; RRM2 [PMID 16376858]; RRM2B.